probable oxidoreductase (PA1833); also called yhfP

Organism: Pseudomonas aeruginosa PAO1
Location: Cytoplasmic
General function: oxidation-reduction process
Specific function: oxidoreductase activity, zinc ion binding

Gene Ontology
Function: oxidoreductase activity; zinc ion binding
Process: oxidation-reduction process